(25R)-3alpha,7alpha,12alpha-trihydroxy-5beta-cholestan-26-oate (Homo sapiens): relations recorded in HumanCyc
These relations were computed from reaction records, so a cited paper may support only one of the underlying steps.

(25R)-3alpha,7alpha,12alpha-trihydroxy-5beta-cholestan-26-oate is used to produce (25R)-3alpha,7alpha,12alpha-trihydroxy-5beta-cholestan-26-oyl-CoA(4-); adenosine 5'-monophosphate(2-).
(25R)-3alpha,7alpha,12alpha-trihydroxy-5beta-cholestan-26-oate reacts with coenzyme A(4-).